Organism: Homo sapiens
Source: CollecTRI2
Regulator class: DNA-binding transcription factor
Content: signed links from curated resources and from text mining of abstracts (ExTRI2); counts in brackets are statements of an increase or a decrease

Activated targets (7):
- DHCR7 (7-dehydrocholesterol reductase): ExTRI2, GEREDB (2 up, 0 down); PMID 18677445
- MRPL40 (mitochondrial ribosomal protein L40): ExTRI2 (2 up, 0 down); PMID 37636370
- HMGCR (3-hydroxy-3-methylglutaryl-CoA reductase): ExTRI2, GEREDB (3 up, 0 down); PMID 18677445
- S1PR1 (sphingosine-1-phosphate receptor 1): ExTRI2; PMID 18677445
- SCAP (SREBF chaperone): ExTRI2; PMID 18677445
- FASN (fatty acid synthase): ExTRI2; PMID 18677445
- SREBF2 (sterol regulatory element binding transcription factor 2): ExTRI2; PMID 18677445

Repressed targets (5):
- HBZ (hemoglobin subunit zeta): ExTRI2, NTNU Curated (0 up, 2 down); PMID 20133935
- IL6 (interleukin 6): ExTRI2; PMID 18617513
- NGFR (nerve growth factor receptor): ExTRI2; PMID 18815271
- SNRPN (small nuclear ribonucleoprotein polypeptide N): ExTRI2; PMID 30904443
- ZNF24 (zinc finger protein 24): ExTRI2; PMID 24224020

Targets with no sign in the literature, given a positive sign by the database's default rules (3):
- ZNF763 (zinc finger protein 763): ExTRI2; PMID 27029610
- CDKN2A (cyclin dependent kinase inhibitor 2A): HTRI; PMID 19340300
- LHB (luteinizing hormone subunit beta): ExTRI2; PMID 29253225

Regulator: ZNF274 (zinc finger protein 274)
